sulfolactate degradation II (MetaCyc pathway; reactions matched in BKMS-react)

- phosphate butyryltransferase (EC 2.3.1.19) [Bacillus subtilis subsp. subtilis str. 168 yqiS]; phosphate propanoyltransferase (EC 2.3.1.222); phosphate acetyltransferase (EC 2.3.1.8) [Escherichia coli K-12 eutD, pta; Bacillus subtilis subsp. subtilis str. 168 pta]: acetyl-CoA + phosphate = CoA + acetyl phosphate
   note: natural substrates
   ids: KEGG R00230; MetaCyc PHOSACETYLTRANS-RXN; SABIO-RK 72; BRENDA BR44082
- sulfoacetaldehyde acetyltransferase (EC 2.3.3.15): acetyl phosphate + sulfite = 2-sulfoacetaldehyde + phosphate
   note: Xsc, gb:AF305552; natural substrates
   ids: KEGG R05651; MetaCyc RXN-2364; BRENDA BR47451
-  (EC 1.1.1): 3-sulfolactate + oxidized electron carrier = 3-sulfopyruvate + reduced two electron carrier
   note: natural substrates, generic
   ids: MetaCyc RXN-11738
- sulfopyruvate decarboxylase (EC 4.1.1.79); phosphonopyruvate decarboxylase (EC 4.1.1.82): 3-sulfopyruvate = 2-sulfoacetaldehyde + CO2
   note: Requires thiamine diphosphate; natural substrates
   ids: KEGG R05774; MetaCyc R231-RXN; SABIO-RK 5366; BRENDA BR47974
Gene names in square brackets are Swiss-Prot proteins with that EC number.